# Olaviztabart (USAN)
KEGG drug D13314

Properties:
  Formula: C6426H9894N1718O2008S44
  Exact mass: 144665.2617
  Mol weight: 144754.56
  Type: Peptide Monoclonal antibody
  Sequence: (Heavy chain) EVQLVESGGG LVQPGGSLRL SCAASGFTFS NYGMAWVRQA PGKGLEWVSF ISNLAYGINY ADTVTGRFTI SRDNAKNSLY LQMNSLRAED TAVYYCARGA RATGWFAYWG QGTLVTVSSA STKGPSVFPL APSSKSTSGG TAALGCLVKD YFPEPVTVSW NSGALTSGVH TFPAVLQSSG LYSLSSVVTV PSSSLGTQTY ICNVNHKPSN TKVDKRVEPK SCDKTHTCPP CPAPEFEGGP SVFLFPPKPK DTLMISRTPE VTCVVVDVSH EDPEVKFNWY VDGVEVHNAK TKPREEQYNS TYRVVSVLTV LHQDWLNGKE YKCKVSNKAL PASIEKTISK AKGQPREPQV YTLPPSREEM TKNQVSLTCL VKGFYPSDIA VEWESNGQPE NNYKTTPPVL DSDGSFFLYS KLTVDKSRWQ QGNVFSCSVM HEALHNHYTQ KSLSLSPGK (Light chain) DIQMTQSPSS LSASVGDRVT ITCKASQNVD THVAWYQQKP GKAPKALIYS ASYRYSGVPS RFSGSGSGTD FTLTISSLQP EDFATYYCQQ YNSYPLTFGG GTKVEIKRTV AAPSVFIFPP SDEQLKSGTA SVVCLLNNFY PREAKVQWKV DNALQSGNSQ ESVTEQDSKD STYSLSSTLT LSKADYEKHK VYACEVTHQG LSSPVTKSFN RGEC (Disulfide bridge: H22-H96, H146-H202, H222-L214, H228-H'228, H231-H'231, H263-H323, H369-H427, H'22-H'96, H'146-H'202, H'222-L'214, H'263-H'323, H'369-H'427, L23-L88, L134-L194, L'23-L'88, L'134-L'194)

Efficacy:
  Antineoplastic

Targets:
  NECTIN4

Pathways of the targets:
  Adherens junction (hsa04520)

Classification:
  Target-based classification of drugs > Cell surface molecules and ligands > Other cell surface molecules > Other > NECTIN4

Comment:
  Treatment of advanced/ metastatic urothelial carcinoma

Cross-references:
  CAS: 3067566-19-9
  PubChem: 528403387
